perp (ZFIN:ZDB-GENE-050104-1)
GO-CAM causal activity model. Organism: Danio rerio.

Annotated activities:
- perp acts causally upstream of or within apoptotic process involved in blood vessel morphogenesis [mutant phenotype: PMID 27834691]
- perp acts causally upstream of or within response to UV [mutant phenotype: PMID 15529176]
- perp acts causally upstream of or within regulation of apoptotic process [mutant phenotype: PMID 15529176]